Reactions and enzymes of one metabolic pathway
-  (EC 2.3.1): gamma-butyrobetaine + acetyl-CoA = gamma-butyrobetainyl-CoA + acetate
   note: natural substrates
   ids: MetaCyc RXN-22878
-  (EC 4.3.99.M6): gamma-butyrobetainyl-CoA = crotonyl-CoA + trimethylamine
   note: natural substrates
   ids: MetaCyc RXN-22879
- 2-isopropylmalate synthase (EC 2.3.3.13) [Saccharomyces cerevisiae S288C LEU4, LEU9; Escherichia coli K-12 leuA; Arabidopsis thaliana IPMS1, IPMS2; Bacillus subtilis subsp. subtilis str. 168 leuA];  (EC 3.1.2); acetyl-CoA hydrolase (EC 3.1.2.1) [Homo sapiens ACOT12, ACOT8, ACAA2; Mus musculus Acot12, Acot8, Acaa2; Saccharomyces cerevisiae S288C ACH1, EAT1]; palmitoyl-CoA hydrolase (EC 3.1.2.2) [Homo sapiens ACOT11, ACOT13, ACOT1, ACOT2, ACOT4, ACOT8, ACOT9, BAAT, ACOT7, MBLAC2, PLA2G6, PPT1; Mus musculus Acot11, Acot13, Acot1, Acot2, Acot3, Acot5, Acot8, Acot9, Baat, Acot7, Mblac2, Pla2g6; Saccharomyces cerevisiae S288C TES1; Escherichia coli K-12 tesA; Arabidopsis thaliana ACH2]; acyl-CoA hydrolase (EC 3.1.2.20) [Saccharomyces cerevisiae S288C ATF1; Escherichia coli K-12 tesB, yigI; Arabidopsis thaliana CNTE1, ACH2]; 4-hydroxybenzoyl-CoA thioesterase (EC 3.1.2.23): crotonyl-CoA + H2O = CoA + crotonate
   note: natural substrates
   ids: MetaCyc RXN-22880; SABIO-RK 9663; BRENDA BS360746
- no enzyme assigned: gamma-butyrobetaine = gamma-butyrobetaine
   note: natural substrates
   ids: MetaCyc TRANS-RXN-497
Gene names in square brackets are Swiss-Prot proteins with that EC number.

Pathway: gamma-butyrobetaine degradation I (MetaCyc pathway; reactions matched in BKMS-react)